Candidate Homo sapiens genes, from OCR of the figure and alias matching: LRP5, CTNNB1, MSC

Caption: (A) The cytoplasmic destruction complex constitutively targets β-catenin for degradation. Mechanical or chemical stimulation of the Wnt-β-catenin pathway receptor pair LRP5-Frizzled (Fz), in cells of the osteoblast linage, causes LRP5 to sequester the destruction complex, allowing β-catenin to accumulate and translocate to the nucleus where it interacts with TCF/LEF family transcription factors and promotes osteogenic gene expression. (B) Osteocytes (Ot) sense mechanical stress and respond by increasing Wnt-β-catenin signaling and coordinating the anabolic activities of osteoblasts (Ob) and the catabolic activities of osteoclasts (Oc). Wnt-β-catenin signaling, in addition to (i) sensitizing osteocytes to mechanical stress, (ii) promotes the differentiation of mesenchymal stem cells (MSC) into osteoblasts, (iii) prevents osteoblast apoptosis, and (iv) increases osteoprotegerin expression by osteoblasts, thus inhibiting osteoclast-mediated bone resorption. The net effect is a shift in favor of bone formation over bone resorption.
Paper: LRP5, Bone Density, and Mechanical Stress: A Case Report and Literature Review. Nicholas G. Norwitz, et al. Front Endocrinol (Lausanne). 2019;10:184. PMC6443714, F1
Pathway figure: The cytoplasmic destruction complex constitutively targets Beta-catenin for degradation
